Reaction: NAD+ + 3-Isopropylmalate <-> NADH + H+ + 3-Carboxy-4-methyl-2-oxopentanoate (SABIO-RK)